Pathway: acetyl-CoA biosynthesis
Organism: Cryptococcus deneoformans (strain JEC21 / ATCC MYA-565) (Cryptococcus neoformans var. neoformans serotype D)

Class: Metabolic intermediate biosynthesis

Sub-pathway: acetyl-CoA from acetate
Step 1 of 2: Probable acetate kinase, gene CNN01560, UniProt P0CL98, EC 2.7.2.1
  acetate + ATP = acetyl phosphate + ADP [RHEA:11352]
  Cofactors: Mg(2+)
  Evidence for the pathway: by sequence model
